Organism: Homo sapiens

Subunits:
Axin-1 (AXIN1, UniProt O15169). Component of the beta-catenin destruction complex required for regulating CTNNB1 levels through phosphorylation and ubiquitination, and modulating Wnt-signaling. Controls dorsoventral patterning via two opposing effects; down-regulates CTNNB1 to inhibit the Wnt signaling pathway and ventralize embryos, but also dorsalizes embryos by activating a Wnt-independent JNK signaling pathway. In Wnt signaling, probably facilitates the phosphorylation of CTNNB1 and APC by GSK3B. Likely to function as a tumor suppressor. Facilitates the phosphorylation of TP53 by HIPK2 upon ultraviolet irradiation. Enhances TGF-beta signaling by recruiting the RNF111 E3 ubiquitin ligase and promoting the degradation of inhibitory SMAD7. Also component of the AXIN1-HIPK2-TP53 complex which controls cell growth, apoptosis and development.
Death domain-associated protein 6 (DAXX, UniProt Q9UER7). Transcription corepressor known to repress transcriptional potential of several sumoylated transcription factors. Down-regulates basal and activated transcription. Its transcription repressor activity is modulated by recruiting it to subnuclear compartments like the nucleolus or PML/POD/ND10 nuclear bodies through interactions with MCSR1 and PML, respectively. Seems to regulate transcription in PML/POD/ND10 nuclear bodies together with PML and may influence TNFRSF6-dependent apoptosis thereby. Inhibits transcriptional activatiopn of PAX3 and ETS1 through direct protein-protein interactions. Modulates PAX5 activity; the function seems to involve CREBBP. Acts as an adapter protein in a MDM2-DAXX-USP7 complex by regulating the RING-finger E3 ligase MDM2 ubiquitination activity. Under non-stress condition, in association with the deubiquitinating USP7, prevents MDM2 self-ubiquitination and enhances the intrinsic E3 ligase activity of MDM2 towards TP53, thereby promoting TP53 ubiquitination and subsequent proteasomal degradation. Upon DNA damage, its association with MDM2 and USP7 is disrupted, resulting in increased MDM2 autoubiquitination and consequently, MDM2 degradation, which leads to TP53 stabilization. Acts as histone chaperone that facilitates deposition of histone H3.3. Acts as targeting component of the chromatin remodeling complex ATRX:DAXX which has ATP-dependent DNA translocase activity and catalyzes the replication-independent deposition of histone H3.3 in pericentric DNA repeats outside S-phase and telomeres, and the in vitro remodeling of H3.3-containing nucleosomes. Does not affect the ATPase activity of ATRX but alleviates its transcription repression activity. Upopn neuronal activation asociates with regulatory elements of selected immediate early genes where it promotes deposition of histone H3.3 which may be linked to transcriptional induction of these genes. Required for the recruitment of histone H3.3:H4 dimers to PML-nuclear bodies (PML-NBs); the process is independent of ATRX and facilitated by ASF1A; PML-NBs are suggested to function as regulatory sites for the incorporation of newly synthesized histone H3.3 into chromatin. In case of overexpression of centromeric histone variant CENPA (as found in various tumors) is involved in its mislocalization to chromosomes; the ectopic localization involves a heterotypic tetramer containing CENPA, and histones H3.3 and H4 and decreases binding of CTCF to chromatin. Proposed to mediate activation of the JNK pathway and apoptosis via MAP3K5 in response to signaling from TNFRSF6 and TGFBR2. Interaction with HSPB1/HSP27 may prevent interaction with TNFRSF6 and MAP3K5 and block DAXX-mediated apoptosis. In contrast, in lymphoid cells JNC activation and TNFRSF6-mediated apoptosis may not involve DAXX. Shows restriction activity towards human cytomegalovirus (HCMV).
Homeodomain-interacting protein kinase 2 (HIPK2, UniProt Q9H2X6), EC 2.7.11.1. Protein kinase acting as a corepressor of several transcription factors, including SMAD1 and POU4F1/Brn3a and probably NK homeodomain transcription factors. Inhibits cell growth and promotes apoptosis. Involved in transcriptional activation of TP53 and TP73. Phosphorylation of TP53 may be mediated by a TP53-HIPK2-AXIN1 complex. In response to TGFB, cooperates with DAXX to activate JNK. Phosphorylates the antiapoptotic factor CTBP1 and promotes its proteasomal degradation. In the Wnt/beta-catenin signaling pathway acts as an intermediate kinase between TAK1 and NLK to promote the proteasomal degradation of MYB. Phosphorylates CBX4 upon DNA damage and promotes its E3 SUMO-protein ligase activity. PML, HIPK2 and FBXO3 may act synergically to activate p53/TP53-dependent transactivation
Cellular tumor antigen p53 (TP53, UniProt P04637). Acts as a tumor suppressor in many tumor types; induces growth arrest or apoptosis depending on the physiological circumstances and cell type. Involved in cell cycle regulation as a trans-activator that acts to negatively regulate cell division by controlling a set of genes required for this process. One of the activated genes is an inhibitor of cyclin-dependent kinases. Apoptosis induction seems to be mediated either by stimulation of BAX and FAS antigen expression, or by repression of Bcl-2 expression. In cooperation with mitochondrial PPIF is involved in activating oxidative stress-induced necrosis; the function is largely independent of transcription. Induces the transcription of long intergenic non-coding RNA p21 (lincRNA-p21) and lincRNA-Mkln1. LincRNA-p21 participates in TP53-dependent transcriptional repression leading to apoptosis and seem to have to effect on cell-cycle regulation. Implicated in Notch signaling cross-over. Prevents CDK7 kinase activity when associated to CAK complex in response to DNA damage, thus stopping cell cycle progression. Isoform 2 enhances the transactivation activity of isoform 1 from some but not all TP53-inducible promoters. Isoform 4 suppresses transactivation activity and impairs growth suppression mediated by isoform 1. Isoform 7 inhibits isoform 1-mediated apoptosis. Regulates the circadian clock by repressing CLOCK-ARNTL/BMAL1-mediated transcriptional activation of PER2 (PubMed:24051492).

Enzyme or complex: DAXX-Axin-p53-HIPK2 complex